Kinetic measurements of one enzymatic reaction
Fusarium oxysporum: nitroalkane oxidase (EC 1.7.3.1), Q8X1D8. Source: Purification and properties of nitroalkane oxidase from Fusarium oxysporum (PMID 22538).
  - forward direction; tissue mycelium; cofactor FAD; rate law Michaelis-Menten; pH 8, 37 °C; concentration(FAD) 1e-05 M, Km(2-Nitropropane) 0.0074 M, concentration(2-Nitropropane) 0 to 0.05 M
Sus scrofa domestica: nitroalkane oxidase (EC 1.7.3.1), DAO (P00371). Source: Oxidation of anionic nitroalkanes by flavoenzymes, and participation of superoxide anion in the catalysis (PMID 6149727).
  - forward direction; tissue kidney; cofactor FAD; pH 6.5, 30 °C; Vmax 5.733e-06 mol s^-1 g^-1, concentration(unknown compound) 0.05 mg/ml, Km(2-Nitropropane) 0.0111 M

Reaction: H2O + O2 + 2-Nitropropane <-> H2O2 + Acetone + Nitrite (SABIO-RK)